Integrated transcriptome and microRNA sequencing analyses reveal gene responses in poplar leaves infected by the novel pathogen bean common mosaic virus (BCMV)
Integrated transcriptome and microRNA sequencing analyses reveal gene responses in poplar leaves infected by the novel pathogen bean common mosaic virus (BCMV). Li Wang, et al. Front Plant Sci. 2023;14:1163232. PMC10308444, F5

KEGG pathway analysis showed that BCMV infection significantly inhibited the expression of genes involved in photosynthesis and the photosynthetic apparatus in poplar mosaic disease. (A, B), KEGG enrichment results in the Photosynthesis pathway (ko00195); (C, D); KEGG enrichment results in the Photosynthetic apparatus pathway (ko00190). SD: short-period diseased poplar leaves; SD: long-period diseased poplar leaves. Genes in green represent downward adjustment when compared to the control, genes in blue represent both upward and downward adjustment, while no gene was upregulated in SD and LD leaves.

Text mining of the figure suggests these Homo sapiens genes: PC, CAT, KIT, PDC
